# Clomegestone acetate (USAN)
KEGG drug D03550

[Properties]
* Formula: C24H31ClO4
* Exact mass: 418.1911
* Mol weight: 418.95

[Efficacy]
* Contraceptive

[Comment]
* Progestin

[Cross-references]
* CAS: 424-89-5
* PubChem: 47205857
* LigandBox: D03550
* NIKKAJI: J5.725H
